# Leucine repeat adapter protein 25 (gene FAM89B, UniProt Q8N5H3, HMDBP14551)

Organism: Homo sapiens
Specific function: Negatively regulates TGF-beta-induced signaling; in cooperation with SKI prevents the translocation of SMAD2 from the nucleus to the cytoplasm in response to TGF-beta. Acts as an adapter that mediates the specific recognition of LIMK1 by CDC42BPA and CDC42BPB in the lamellipodia. LRAP25-mediated CDC42BPA/CDC42BPB targeting to LIMK1 and the lamellipodium results in LIMK1 activation and the subsequent phosphorylation of CFL1 which is important for lamellipodial F-actin regulation.
Domains: LURAP (PF14854)

## Associated metabolites
TGF-beta

## Gene Ontology
Biological process: negative regulation of transforming growth factor beta receptor signaling pathway; positive regulation of cell migration; establishment of cell polarity; negative regulation of SMAD protein signal transduction
Cellular component: cytoplasm; lamellipodium
Molecular function: transcription corepressor binding

## References
PMID 15489334, PMID 16554811, PMID 20068231, PMID 24275569